MNXR111956: R08411

Reaction: L-leucine (MNXM1106761) = 3-methylbutanoate (MNXM1137662)
Not balanced or not checked.

The same reaction in each source database:
- KEGG R08411: L-Leucine <=> 3-Methylbutanoic acid
- ModelSEED rxn12061 (R08411): L-Leucine = Isovaleric acid
